CdhR, transcriptional regulator (cdhR, PA5389)

Organism: Pseudomonas aeruginosa PAO1
Location: Cytoplasmic
General function: regulation of transcription, DNA-templated, positive regulation of catabolic process
Specific function: sequence-specific DNA binding transcription factor activity, sequence-specific DNA binding, DNA binding